Organism: Homo sapiens
Type: enzyme
EC: 6.2.1.3, 6.2.1.15
Location: Cytoplasm; Cytoplasmic vesicle; Microsome; Endoplasmic reticulum
General function: Involved in catalytic activity
Specific function: Mediates activation of long-chain fatty acids for both synthesis of cellular lipids, and degradation via beta-oxidation. Able to activate long-chain fatty acids. Also able to activate very long-chain fatty acids; however, the relevance of such activity is unclear in vivo. Can activate diverse saturated, monosaturated and polyunsaturated fatty acids.
Domains: AMP-binding (PF00501)

## Reactions
reaction R01280 (experimental data)

## Pathways
Adipocytokine signaling pathway (map04920); fatty acid metabolism; PPAR signaling pathway (map03320)

## Associated metabolites
Palmityl-CoA; Heptadecanoyl CoA; Stearoyl-CoA; Eicosanoyl-CoA; Acetyl-CoA; Propionyl-CoA; Butyryl-CoA; Pentanoyl-CoA; Heptanoyl-CoA; Octanoyl-CoA; Nonanoyl-CoA; Decanoyl-CoA (n-C10:0CoA); Undecanoyl-CoA; Lauroyl-CoA; Tetracosanoyl-CoA; Crotonoyl-CoA; Glutaconyl-CoA; trans-2-Hexenoyl-CoA; (2E)-Octenoyl-CoA; (2E)-Decenoyl-CoA; (2E)-Tetradecenoyl-CoA; 3Z-dodecenoyl-CoA; (2E)-Dodecenoyl-CoA; Isobutyryl-CoA; 2-Methylhexanoyl-CoA; Isovaleryl-CoA; Pristanoyl-CoA; 2-Methylbutyryl-CoA; Acrylyl-CoA; (2E)-Hexadecenoyl-CoA; trans-Octadec-2-enoyl-CoA; Hexanoyl-CoA; Adenosine triphosphate; Coenzyme A; Adenosine monophosphate; Pyrophosphate; Palmitic acid

## Gene Ontology
Biological process: myelination; ovarian follicle atresia; response to glucocorticoid stimulus; very long-chain fatty acid metabolic process
Cellular component: cytoplasmic membrane-bounded vesicle; endoplasmic reticulum; cytoplasm
Function: catalytic activity
Molecular function: very long-chain fatty acid-CoA ligase activity; long-chain fatty acid-CoA ligase activity; ATP binding
Process: metabolic process

## References
PMID 14702039, PMID 15489334, PMID 18083107, PMID 12168954, PMID 16572171, PMID 9734811, PMID 10954726, PMID 12975357

Protein: Long-chain-fatty-acid--CoA ligase ACSBG1 (gene ACSBG1, UniProt Q96GR2, HMDBP11005, locus 15q23-q24); also called Acyl-CoA synthetase bubblegum family member 1, Lipodisin, hBG1, hsBG, hsBGM, Lipidosin